MNXR102686: PI34P5K 16 0 18 0

Reaction: Pail345p hs 16 0 18 0 + ADP = Pail34p hs 16 0 18 0 + ATP
Not balanced or not checked.

The same reaction in each source database:
- BiGG PI34P5K_16_0_18_0 (PI34P5K 16 0 18 0): ADP C10H12N5O10P2 + H+ + Pail345p hs 16 0 18 0[c] = ATP C10H12N5O13P3 + Pail34p hs 16 0 18 0[c]
